Protein lipoylation via endogenous pathway in Salinispora tropica (strain ATCC BAA-916 / DSM 44818 / JCM 13857 / NBRC 105044 / CNB-440)

Class: Protein modification

Sub-pathway: protein N(6)-(lipoyl)lysine from octanoyl-[acyl-carrier-protein]
Step 1 of 2: Octanoyltransferase, gene lipB (Strop_3326), UniProt A4XA20, EC 2.3.1.181
  octanoyl-[ACP] + L-lysyl-[protein] = N(6)-octanoyl-L-lysyl-[protein] + holo-[ACP] + H(+) [RHEA:17665]
  Location: Cytoplasm
  Evidence for the pathway: by sequence model
